Increase, Oxidative Stress leads to Increase, Protein oxidation
Key event relationship 3632, AOP-Wiki
Upstream event: Increase, Oxidative Stress
Downstream event: Increase, Protein oxidation

Taxa (evidence): humans (high), mammals (high), fish (high), crustaceans (high), green algae (moderate)
Life stages: All life stages (moderate)
Sex: Unspecific (moderate)

Part of:
- Increase in reactive oxygen species leading to growth inhibition via protein oxidation and decreased cell proliferation (AOP 332)
- Increase in reactive oxygen species leading to growth inhibition via protein oxidation and cell death (AOP 333)
- Excessive reactive oxygen species leading to growth inhibition via protein oxidation and cell injury/death (AOP 596)
- Excessive reactive oxygen species leading to growth inhibition via fatty acid oxidation and cell injury/death (AOP 599)
- Excessive reactive oxygen species leading to growth inhibition via fatty acid oxidation and reduced cell growth (AOP 600)
- Excessive reactive oxygen species leading to growth inhibition via fatty acid oxidation and reduced cell proliferation (AOP 601)
- Excessive reactive oxygen species leading to growth inhibition via protein oxidation and cell cycle disruption (AOP 603)
- ROS formation leading to growth inhibition modulated by the Keap1–Nrf2 antioxidant response (AOP 647)

Description:
This KER describes the relationship by which an increase in oxidative stress leads to increased protein oxidation. Oxidative stress represents a state in which oxidant generation or antioxidant depletion shifts the biological system toward a pro-oxidant condition. Under these conditions, reactive oxygen and nitrogen species, lipid-derived reactive aldehydes, metal-catalyzed oxidants and oxidized thiol/disulfide systems can modify proteins directly or indirectly. Protein oxidation includes irreversible modifications such as protein carbonyl formation, oxidation of aromatic and sulfur-containing amino acids, backbone fragmentation, crosslinking and aggregation, as well as reversible or regulatory modifications such as disulfide formation, S-glutathionylation, S-nitrosylation and other redox post-translational modifications (Stadtman and Levine, 2003; Dalle-Donne et al., 2006; Davies, 2016).
The relationship is biologically plausible because proteins are abundant cellular targets and many amino acid side chains react with oxidants or with secondary products of oxidative stress. Increased oxidative stress raises the probability that susceptible proteins will undergo oxidation, particularly when antioxidant defenses, reductive repair systems, proteasomal degradation or protein turnover cannot maintain proteostasis. The downstream KE therefore reflects a measurable biochemical consequence of the upstream oxidative-stress state.

Evidence collection:
Evidence for this KER was assembled from the ROS-growth AOP network literature review and data-mining workflow, targeted searches of the primary literature, AOP-Wiki records, and mechanistic reviews of protein oxidation chemistry. The evidence-collection process followed the AOP-Wiki KER page template, including structured consideration of biological applicability, KER description, evidence collection strategy, evidence supporting the KER, modulating factors, quantitative understanding, domain of applicability and references.
The search strategy focused on studies that measured oxidative stress and protein oxidation in the same biological system, or that provided strong mechanistic support for the transition from oxidative stress to protein oxidation. Search concepts included "oxidative stress", "reactive oxygen species", "protein oxidation", "protein carbonyl", "carbonylation", "oxidized proteins", "protein glutathionylation", "thiol oxidation", "redox proteomics", "AOPP", "hydrogen peroxide", "cadmium", "copper", "paraquat", "temperature stress", "salinity stress", "bivalve", "fish", "Chlamydomonas", "human cells", and "mammalian cells". PubMed, Web of Science, Google Scholar, AOP-Wiki, and the curated ROS-growth concordance table were consulted.
AOP-helpFinder and preliminary text-mining were used to identify co-occurrence of event-related terms, followed by overlap analysis to remove redundant records and exclude taxa-irrelevant or low-priority literature. Large language model-assisted screening was used only to extract candidate metadata and prioritize abstracts and full-text records. Final inclusion, interpretation and weight-of-evidence calls were made manually by expert review. Mechanistic reviews were used to support biological plausibility, while primary experimental studies were prioritized for empirical support, especially when oxidative stress and protein oxidation endpoints were measured in the same exposure context.

Biological plausibility:
Biological plausibility of this KER is high. Oxidative stress produces or reflects oxidizing conditions that can modify proteins through multiple well-established chemical mechanisms. Hydroxyl radicals, peroxyl radicals, singlet oxygen, hypochlorous acid, peroxynitrite and metal-catalyzed oxidants can oxidize amino acid side chains, while secondary products of lipid peroxidation, such as reactive aldehydes, can form protein adducts and carbonyl derivatives. These processes produce measurable protein carbonyls, oxidized methionine, oxidized cysteine residues, disulfides, protein hydroperoxides, crosslinks and fragmented or aggregated proteins (Stadtman and Levine, 2003; Dalle-Donne et al., 2006; Davies, 2016).
The structural and functional relationship between the two KEs is direct. The upstream KE increases the oxidizing chemical environment, and the downstream KE is the covalent modification of protein targets under that oxidizing environment. Because proteins are abundant and essential for enzyme activity, signaling, structural integrity and energy metabolism, protein oxidation is a broadly expected consequence of oxidative stress when protective and repair mechanisms are insufficient.

Empirical evidence:
Empirical support for this KER is moderate to high. Multiple studies in diverse systems show that oxidative-stress conditions coincide with or precede increases in protein oxidation markers, especially protein carbonylation, oxidized thiols or glutathionylated proteins. The strongest evidence comes from experiments in which oxidative stress biomarkers and protein oxidation endpoints were measured in the same biological system and exposure context. However, the empirical evidence is not uniformly high because many studies measure protein oxidation alone as an oxidative damage endpoint, without direct upstream ROS or redox measurements in the same time course.
Biological system | Stressor or condition | Evidence relevant to KER | Interpretation
Chlamydomonas reinhardtii | Cadmium or hydrogen peroxide / oxidative stress conditions | Proteomic analyses identified protein carbonylation and redox modifications including glutathionylation of photosynthetic and metabolic proteins under oxidative stress conditions (Zaffagnini et al., 2012). | Supports occurrence of protein oxidation under oxidative-stress conditions in photosynthetic eukaryotes.
Zebrafish brain | Acute cold exposure | Protein carbonyls increased by 38% within 1 h after cold exposure, with increased antioxidant response markers over the same early time frame (Tseng et al., 2011). | Supports temporal association between oxidative stress response and protein oxidation in fish.
Freshwater fish Channa punctata | Deltamethrin, endosulfan and paraquat | Protein carbonyls were proposed and measured as biomarkers of exposure to oxidative-stress-inducing pesticides (Parvez and Raisuddin, 2005). | Supports stressor-induced protein oxidation in fish exposed to pro-oxidant pesticides.
Mytilus galloprovincialis hemocytes | Cadmium or 17 beta-estradiol | Redox parameters were altered by micromolar concentrations of stressors, consistent with oxidative stress and linked signaling processes in mussel hemocytes (Koutsogiannaki et al., 2014). | Supports relevance of oxidative stress/protein-oxidation processes in molluscan immune cells.
Mammalian / human cell systems | Hydrogen peroxide and related oxidants | Live-cell fluorescent detection approaches demonstrate oxidative stress-induced carbonylation of biomolecules, including proteins (Mukherjee et al., 2015). | Supports direct oxidative stress-induced carbonylation in mammalian cell systems.

Uncertainties and inconsistencies:
A major uncertainty is that protein oxidation comprises many different chemical modifications with different reversibility, biological consequences and measurement approaches. Protein carbonyls are widely used as relatively stable markers, but they represent only one subset of oxidative protein damage. Thiol oxidation, methionine oxidation and glutathionylation may be reversible or regulatory, while carbonylation and aggregation are often associated with irreversible damage. Therefore, different studies may use different operational definitions of protein oxidation, making quantitative comparison difficult (Dalle-Donne et al., 2006; Davies, 2016).
A second uncertainty is that oxidative stress is often inferred from antioxidant enzyme activity, glutathione status or damage endpoints rather than directly measured ROS flux. As a result, some empirical studies demonstrate co-occurrence of oxidative-stress markers and protein oxidation but cannot establish the exact sequence of events. Conversely, protein oxidation may arise secondarily from lipid peroxidation products, inflammation, metal-catalyzed reactions or impaired protein turnover, so the upstream oxidative-stress KE should be interpreted as a redox-state driver rather than a single chemical species. No strong contradictory evidence was identified for the general relationship that oxidative stress can increase protein oxidation.

Known modulating factors:
Modulating factor | Details | Influence on KER | Supporting evidence
Antioxidant and reductive capacity | Glutathione, thioredoxin, glutaredoxin, peroxiredoxins, catalase, superoxide dismutase and related systems. | Higher antioxidant/reductive capacity decreases the probability or magnitude of protein oxidation for a given oxidative challenge; depletion increases sensitivity. | Sies et al., 2017; Rouhier et al., 2015; Zaffagnini et al., 2012.
Metal availability | Iron, copper, cadmium and other redox-active or thiol-reactive metals. | Transition metals and thiol-reactive metals can promote site-specific oxidation, protein carbonylation or altered thiol redox state. | Stadtman and Levine, 2003; Parvez and Raisuddin, 2005; Koutsogiannaki et al., 2014.
Protein composition and localization | Proteins rich in cysteine, methionine, aromatic residues or metal-binding sites; mitochondrial, chloroplast and membrane-associated proteins. | Susceptible proteins and proteins located near ROS sources are more likely to undergo oxidation. | Davies, 2016; Dalle-Donne et al., 2006.
Proteostasis and repair capacity | Proteasome activity, autophagy, methionine sulfoxide reductases, thiol-disulfide exchange systems and protein turnover. | Efficient repair and degradation can reduce accumulation of oxidized proteins even when oxidative stress occurs. | Dalle-Donne et al., 2006; Davies, 2016.
Exposure duration and intensity | Acute versus chronic oxidative stress; pulse versus sustained oxidant generation. | Longer or more intense oxidative stress increases accumulation of stable oxidative protein damage, especially carbonyls and aggregates. | Mukherjee et al., 2015; Tseng et al., 2011.

Quantitative understanding:
Quantitative understanding of this KER is moderate. The qualitative biochemical relationship between oxidative stress and protein oxidation is well established, and response-response relationships exist in some experimental systems.

Response-response relationship:
However, a general quantitative function predicting the magnitude of protein oxidation from a given oxidative-stress measurement has not been established across taxa, tissues, protein classes, stressors and assay methods. Quantitative prediction is complicated because the upstream KE can be measured by multiple endpoints, including ROS probes, glutathione status, antioxidant enzyme responses or pathway activation, while the downstream KE can be measured by protein carbonyls, oxidized thiols, methionine oxidation, glutathionylation, AOPP or redox proteomics.

Time scale:
The time scale of the linkage can range from minutes to days. Oxidation of susceptible amino acid residues may occur rapidly during an acute oxidant pulse, whereas accumulation of stable carbonylated proteins, protein aggregates or proteomic changes may require longer exposure or exceed the capacity of repair and degradation systems. In zebrafish exposed to acute cold stress, protein carbonylation increased within 1 h, showing that the downstream KE can occur rapidly in vivo under oxidative-stress conditions (Tseng et al., 2011). In Chlamydomonas and mammalian cell systems, protein oxidation and carbonylation are also detectable under defined pro-oxidant exposure conditions (Zaffagnini et al., 2012; Mukherjee et al., 2015).

Feedback loops:
The linkage is expected to be nonlinear and threshold-dependent. Low or transient oxidative stress may lead to reversible redox signaling or repairable thiol modifications, whereas stronger or persistent oxidative stress is more likely to cause irreversible carbonylation, aggregation or loss of protein function. Quantitative evaluation is therefore strongest when upstream oxidative stress and downstream protein oxidation are measured in the same biological system across multiple exposure concentrations and time points.

Taxonomic applicability:
This KER is broadly applicable to aerobic biological systems in which oxidative stress and protein oxidation can be measured. It is particularly relevant to tissues and cellular compartments exposed to high oxidant flux, including mitochondria, chloroplasts, peroxisomes, inflammatory cells, gill and digestive tissues, nervous tissues and rapidly metabolizing cells. The relationship is expected to be conserved because it is based on fundamental redox chemistry and protein chemistry rather than on a taxon-specific receptor or signaling pathway.
The KER should be applied with greatest confidence when upstream oxidative stress is assessed using direct or mechanistically interpretable redox endpoints and downstream protein oxidation is measured using specific markers such as protein carbonyls, oxidized thiols, methionine oxidation, AOPP, or redox proteomics. Applicability is weaker when protein oxidation is inferred only from broad stress responses or when oxidative stress and protein oxidation are not measured in the same biological context. Species, life stage and sex should be considered mainly as modifiers of sensitivity rather than determinants of whether the relationship can occur.

References:
AOP-Wiki. Relationship 3632: Increase, Oxidative Stress leads to Increase, Protein oxidation. https://aopwiki.org/relationships/3632. Accessed 14 May 2026.
Dalle-Donne I, Aldini G, Carini M, Colombo R, Rossi R, Milzani A. 2006. Protein carbonylation, cellular dysfunction, and disease progression. Journal of Cellular and Molecular Medicine 10(2):389-406. https://doi.org/10.1111/j.1582-4934.2006.tb00407.x.
Davies MJ. 2016. Protein oxidation and peroxidation. Biochemical Journal 473(7):805-825. https://doi.org/10.1042/BJ20151227.
Halliwell B, Gutteridge JMC. 2015. Free Radicals in Biology and Medicine. 5th ed. Oxford: Oxford University Press.
Koutsogiannaki S, Franzellitti S, Fabbri E, Kaloyianni M. 2014. Oxidative stress parameters induced by exposure to either cadmium or 17 beta-estradiol on Mytilus galloprovincialis hemocytes: the role of signaling molecules. Aquatic Toxicology 146:186-195. https://doi.org/10.1016/j.aquatox.2013.11.005.
Mukherjee K, Chio TI, Sackett DL, Bane SL. 2015. Detection of oxidative stress-induced carbonylation in live mammalian cells using a hydrazine-based fluorescent probe. Free Radical Biology and Medicine 84:11-21. https://doi.org/10.1016/j.freeradbiomed.2015.03.011.
Parvez S, Raisuddin S. 2005. Protein carbonyls: novel biomarkers of exposure to oxidative stress-inducing pesticides in freshwater fish Channa punctata (Bloch). Environmental Toxicology and Pharmacology 20(1):112-117. https://doi.org/10.1016/j.etap.2004.11.002.
Rouhier N, Cerveau D, Couturier J, Reichheld JP, Rey P. 2015. Involvement of thiol-based mechanisms in plant development. FEBS Letters 589(1):37-44. https://doi.org/10.1016/j.febslet.2014.11.021.
Schieber M, Chandel NS. 2014. ROS function in redox signaling and oxidative stress. Current Biology 24(10):R453-R462. https://doi.org/10.1016/j.cub.2014.03.034.
Sies H, Berndt C, Jones DP. 2017. Oxidative stress. Annual Review of Biochemistry 86:715-748. https://doi.org/10.1146/annurev-biochem-061516-045037.
Stadtman ER, Levine RL. 2003. Free radical-mediated oxidation of free amino acids and amino acid residues in proteins. Amino Acids 25(3-4):207-218. https://doi.org/10.1007/s00726-003-0011-2.
Tseng YC, Chen RD, Lucassen M, Schmidt MM, Dringen R, Abele D, Hwang PP. 2011. Exploring uncoupling proteins and antioxidant mechanisms under acute cold exposure in brains of fish. PLoS ONE 6(3):e18180. https://doi.org/10.1371/journal.pone.0018180.
Zaffagnini M, Bedhomme M, Groni H, Marchand CH, Puppo C, Gontero B, Cassier-Chauvat C, Decottignies P, Lemaire SD. 2012. Glutathionylation in the photosynthetic model organism Chlamydomonas reinhardtii: a proteomic survey. Molecular & Cellular Proteomics 11(2):M111.014142. https://doi.org/10.1074/mcp.M111.014142.